MNXR167367: reaction in the MetaNetX namespace

Reaction: a 1-acyl-sn-glycero-3-phosphoethanolamine (MNXM1107784) + (9Z)-hexadecenoyl-CoA (MNXM1364251) = 1-acyl-2-(9Z)-hexadecenoyl-sn-glycero-3-phosphoethanolamine (MNXM150004) + CoA (MNXM727276)
Not balanced or not checked.

The same reaction in each source database:
- Rhea 37727: (9Z)-hexadecenoyl-CoA + a 1-acyl-sn-glycero-3-phosphoethanolamine = 1-acyl-2-(9Z)-hexadecenoyl-sn-glycero-3-phosphoethanolamine + CoA
